Complex: Adenosine A1 receptor
Organism: Homo sapiens
Source: CORUM
Cell line: HEK-293T cells
Purification: bioluminescence resonance energy transfer
Reference: PMID 23523559
Caffeine, the most consumed psychoactive drug in the world, is a non-selective adenosine receptor antagonist with reported similar in vitro affinities for adenosine A1 receptor (A1R) and adenosiene A2A receptor (A2AR), the preferential targets for caffeine in the brain. Caffeine binding to one protomer increases the agonist affinity for the other protomer in the A1R homomer, a pharmacological characteristic that correlates with the low caffeine concentrations-induced activation of agonist-promoted A1R signaling. This pharmacological property can explain the biphasic effects reported at low and high concentration of caffeine on locomotor activity (PMID: 23523559),
Synonyms: ADORA1 homodimer
Functions: G protein-coupled adenosine receptor signaling pathway; G protein-coupled receptor signaling pathway; adenylate cyclase-inhibiting G protein-coupled receptor signaling pathway; G protein-coupled purinergic nucleotide receptor signaling pathway; regulation of cAMP-mediated signaling; cellular response to caffeine
Drugs: Low caffeine concentrations increase agonist-induced signaling, whilst high caffeine concentrations inhibit agonist-induced signaling. This pharmacological property, also observed for another adenosine A1 receptor (A1R) antagonist, DPCPX, can explain the biphasic effects obtained at low and high concentration of caffeine on locomotor activity (PMID: 23523559). Theophylline is a nonselective adenosine receptor antagonist (PMID: 19845735).

Subunits (1):
- ADORA1 (adenosine A1 receptor): Adenosine receptor A1; 2 copies
